Relations of Homo sapiens IMPA1 in Comparative Toxicogenomics Database, through Pathway Commons
Pathway Commons computed the links between genes from records about chemicals. Many just mean that two genes share a chemical or a treatment in the cited papers.

IMPA1 has its expression controlled by FGF2 [PMID 37664457].
IMPA1 has its state changed by AQP7 [PMID 11972053, 32406909]; AQP9 [PMID 11972053, 19341753, 32406909]; AS3MT [PMID 28537708, 32406909]; CTSL [PMID 23968587, 32406909]; GSTO1 [PMID 16930657, 32406909]; PNP [PMID 12928150, 19248796, 32406909]; SLCO1B1 [PMID 16479312, 32406909].
IMPA1 is affected by 2-methylcholine [PMID 21179406]; 4,4'-sulfonyldiphenol [PMID 34186270]; Bisphenol B [PMID 34186270]; Delta(9)-tetrahydrocannabinol [PMID 18454173]; Gold [PMID 25523186]; arsenite(3-) [PMID 32406909]; benzo[a]pyrene [PMID 26238291]; bisphenol A [PMID 15215581, 29275510, 34186270, 37567409]; bisphenol F [PMID 34186270]; copper(II) sulfate [PMID 19549813]; cyclosporin A [PMID 25562108]; doxorubicin [PMID 29385562]; ivermectin [PMID 32959892]; polychlorobiphenyl [PMID 21334430]; sodium arsenite [PMID 28589171]; testosterone [PMID 33359661]; urethane [PMID 28818685]; valproic acid [PMID 21427059, 23179753].
IMPA1 is in a complex with G3BP1.